Organism: Homo sapiens
Source: CORUM
Cell line: PC-3 cells
Purification: two hybrid; gst pull down
Reference: PMID 12949936

Subunits (2):
- AR (androgen receptor): Androgen receptor
- NR2C1 (nuclear receptor subfamily 2 group C member 1): Nuclear receptor subfamily 2 group C member 1

Complex: AR-NR2C1 complex
The suppression of androgen receptor (AR) mediated transactivation by NR2C1 (TR2) is not due to competition for the limited coregulator availability by these two receptors, but possibly through the interaction between NR2C1 and AR nuclear receptors.
Synonyms: AR-TR2 complex
Functions: nucleus; regulation of DNA-templated transcription; response to testosterone; cellular response to steroid hormone stimulus
Drugs: Using Northern blot analysis in LNCaP cells, it was shown that (the non-FDA approved drug) dihydrotestosterone (DHT) increases the activity of the AR-NR2C1 complex (PMID: 12949936). However, NR2C1 is a suppressor of the androgen receptor transactivation activity.
